large subunit ribosomal protein L37Ae
KEGG ortholog K02921
Symbol: RP-L37Ae, RPL37A

## Pathways
Ribosome (map03010)
Coronavirus disease - COVID-19 (map05171)

## Functional classification
KEGG Orthology (KO) > Brite Hierarchies > Protein families: genetic information processing > Ribosome
Ribosome > Ribosomal proteins > Eukaryotes > Large subunit
Ribosome > Ribosomal proteins > Archaea > Large subunit
Ribosomal proteins [br01610.html] > Ribosomal proteins in prokaryotes and eukaryotes

## Genes in model organisms
Homo sapiens (human): RPL37A
Mus musculus (house mouse): Rpl37a
Drosophila melanogaster (fruit fly): RpL37A
Caenorhabditis elegans (nematode): rpl-43
Saccharomyces cerevisiae (budding yeast): RPL43B, RPL43A
Arabidopsis thaliana (thale cress): AT3G10950, AT3G60245
Rattus norvegicus (rat): Rpl37al4, Rpl37a, Rpl37al3
Danio rerio (zebrafish): rpl37a
Schizosaccharomyces pombe (fission yeast): rpl4302, rpl4301
Oryza sativa japonica (Japanese rice): OsJ_03011, 4339573

## Cross-references
COG: COG1997
GO: 0022625

## References
Nanda I et al. The intron-containing ribosomal protein-encoding genes L5, L7a and L37a are unlinked in chicken. Gene 170:159-64 (1996) PMID:8666239
Odintsova TI et al. Characterization and analysis of posttranslational modifications of the human large cytoplasmic ribosomal subunit proteins by mass spectrometry and Edman sequencing. J Protein Chem 22:249-58 (2003) doi:10.1023/a:1025068419698
